Text mining of the figure suggests these Homo sapiens genes: A2M, PLK1, FOXM1, KIF20A, CCNB1, CDK1
Text mining of the figure suggests these Mus musculus genes: oh, A2m, Plk1, Foxm1, Kif20a, Ccnb1, Cdk1

Caption: Schematic representation of mechanism by which CuB regulates the GRP78–FOXM1–KIF20A pathway.
Paper: Cucurbitacin B-induced G2/M cell cycle arrest of conjunctival melanoma cells mediated by GRP78–FOXM1–KIF20A pathway. Jinlian Wei, et al. Acta Pharm Sin B. 2022 Oct;12(10):3861-3876. PMC9532536, F8
Pathway figure: Cucurbitacin B-induced G2/M cell cycle arrest of conjunctival melanoma cells mediated by GRP78–FOXM1–KIF20A pathway
